A compound

Properties:
  Formula: C12H4Cl4O2
  Exact mass: 319.8965
  Mol weight: 321.971

The compound described above: 1,2,3,4-Tetrachlorodibenzodioxin
KEGG compound C11058
Also called: 1,2,3,4-TCDD; 1,2,3,4-Tetrachlorodibenzo-p-dioxin

Cross-references:
  CAS: 30746-58-8
  PubChem: 13240
  ChEBI: 27785
  NIKKAJI: J74.777G
